TRAF2: pathway-derived functional interactions
Reactome functional interaction network. Organism: Homo sapiens.

- TRAF2 acts on [activation, same complex, same reaction, shared input] CASP2, MAP3K5.
- TRAF2 acts on [activation, same complex, shared input] MAP3K1.
- TRAF2 acts on [activation, shared input] TXN.
- TRAF2 acts on [activation] BID, CASP3, MAP2K3, MAP2K4, MAP2K6, MAP2K7, MAP4K2, MAP4K3, MAP4K4, MAP4K5, MAPK10, MAPK11, MAPK14, MAPK8, MAPK9, NFKB1, NFKBIA, NRK, OGT, RACK1, RELA, RIPK3, SMPD1, SMPD3, STUB1, TNIK.
- TRAF2 acts on [catalysis] NLRC5, PIK3CA, PIK3CB, PIK3CG, PRKCA, PRKCB, PRKCD, PRKCE, PRKCG, PRKCH.
- TRAF2 acts on and is acted on by [activation, catalysis, same complex, same reaction, shared input] BIRC2, BIRC3, RIPK1, SPATA2, TNF, TNFRSF1A, TRADD.
- TRAF2 acts on and is acted on by [activation, catalysis, same complex, shared input] MAP3K14, TRAF3.
- TRAF2 acts on and is acted on by [catalysis, same complex, same reaction, shared input] RBCK1, RNF31, SHARPIN.
- TRAF2 acts on and is inhibited (-) by [activation, inhibition, same complex, shared input] OPTN.
- TRAF2 acts on and is inhibited (-) by [activation, inhibition] TDP2.
- TRAF2 is acted on by [activation, same complex, shared input] CLIP3, TRAF1.
- TRAF2 is acted on by [activation, shared input] STAT1.
- TRAF2 is acted on by [activation] CAV1, RFFL.
- TRAF2 is acted on by [catalysis, same complex, same reaction, shared input] LTB.
- TRAF2 is acted on by [catalysis, same complex, shared input] TAX1BP1, USP4.
- TRAF2 is acted on by [catalysis] ADRM1, MAPKAPK2, PSMA1, PSMA2, PSMA3, PSMA4, PSMA5, PSMA6, PSMA7, PSMB1, PSMB2, PSMB3, PSMB4, PSMB5, PSMB6, PSMB7, PSMC1, PSMC2, PSMC3, PSMC4, PSMC5, PSMC6, PSMD1, PSMD11, PSMD12, PSMD13, PSMD14, PSMD2, PSMD3, PSMD6, PSMD7, PSMD8, SEM1, ULK1.
- TRAF2 is functionally linked, without direction, to [activation, catalysis, inhibition, same complex, same reaction, shared input] CASP8, CYLD.
- TRAF2 is functionally linked, without direction, to [activation, catalysis, inhibition, same complex, shared input] CHUK, IKBKB, IKBKG, TNFAIP3.
- TRAF2 is functionally linked, without direction, to [activation, inhibition, same complex, same reaction, shared input] FADD.
- TRAF2 is functionally linked, without direction, to [catalysis, inhibition, same complex, shared input] RPS27A, UBA52, UBB, UBC.
- TRAF2 is functionally linked, without direction, to [catalysis, inhibition, shared input] UBE2L3.
- TRAF2 is functionally linked, without direction, to [same complex, same reaction, shared input] CDK4, IKBKE, LTA, LTBR, MIB2, TBK1, TNFRSF10A, TNFRSF10B, TNFRSF11A, TNFRSF12A, TNFRSF13C, TNFRSF1B, TNFSF10, TNFSF11, TNFSF12, TNFSF13B, TNFSF14.
- TRAF2 is functionally linked, without direction, to [same complex, same reaction] TNFSF9.
- TRAF2 is functionally linked, without direction, to [same complex, shared input] CBLB, CRADD, IFIH1, IRF7, MADD, MAP3K3, MAP3K7, MAVS, PRKCI, PRKCZ, RIGI, RNF135, SQSTM1, TAB1, TAB2, TAB3, TANK, TRAF6, TRIM25, TRIM4, UBE2D1.
- TRAF2 is functionally linked, without direction, to [same complex] CASP10, PIDD1, PLEKHG5, TNFRSF13B, TNFRSF9, USP48.
- TRAF2 is functionally linked, without direction, to [same reaction] CTSD, DAXX, FAS, FASLG, NSMAF.
- TRAF2 is functionally linked, without direction, to [shared input] BAG4, SIKE1.
- TRAF2 is inhibited by (-) [inhibition, same complex, same reaction, shared input] CD40, CD40LG, CFLAR.